Kinetic measurements of one enzymatic reaction
Rhizobium loti: pyridoxamine---pyruvate transaminase (EC 2.6.1.30), ppaT (Q988B8). Source: Molecular cloning, expression and characterization of pyridoxamine-pyruvate aminotransferase (PMID 16545075).
  - forward direction; rate law Michaelis-Menten; recombinant; pH 9, 30 °C; kcat/Km(Pyridoxamine) 6.4e+05 M^-1 s^-1, kcat 28 ± 0.5 s^-1, Km(Pyridoxamine) 4.4e-05 ± 4e-06 M, concentration(Pyruvate) 0.00333 M
  - reverse direction; rate law Michaelis-Menten; recombinant; pH 9, 30 °C; kcat/Km(Pyridoxal) 6.9e+05 M^-1 s^-1, Km(Pyridoxal) 5.9e-05 ± 5e-06 M, kcat 41 ± 0.8 s^-1
  - forward direction; rate law Michaelis-Menten; recombinant; pH 9, 30 °C; concentration(Pyridoxamine) 0.00333 M, kcat/Km(Pyruvate) 8.5e+04 M^-1 s^-1, Km(Pyruvate) 0.00034 ± 2e-05 M, kcat 29 ± 0.6 s^-1
  - reverse direction; rate law Michaelis-Menten; recombinant; pH 9, 30 °C; kcat/Km(L-Alanine) 3700 M^-1 s^-1, kcat 41 ± 0.7 s^-1, Km(L-Alanine) 0.011 ± 0.0006 M
  - forward direction
  - reverse direction
Rhizobium loti: pyridoxamine---pyruvate transaminase (EC 2.6.1.30), ppaT (Q988B8). Source: Crystal structure of pyridoxamine-pyruvate aminotransferase from Mesorhizobium loti MAFF303099 (PMID 17989071).
  - forward direction; rate law Michaelis-Menten; recombinant; pH 9, 30 °C; concentration(Pyruvate) 0.00333 M, kcat 28 ± 0.5 s^-1, kcat/Km(Pyridoxamine) 6.4e+05 M^-1 s^-1, Km(Pyridoxamine) 4.4e-05 ± 4e-06 M, concentration(Pyridoxamine) 0 to 0.00333 M
  - forward direction; rate law Michaelis-Menten; recombinant; pH 9, 30 °C; kcat/Km(Pyruvate) 8.5e+04 M^-1 s^-1, Km(Pyruvate) 0.00034 ± 2e-05 M, concentration(Pyruvate) 0 to 0.00333 M, concentration(Pyridoxamine) 0.00333 M
  - forward direction

Reaction: Pyruvate + Pyridoxamine <-> L-Alanine + Pyridoxal (SABIO-RK)